Organism: Synechococcus sp. PCC 7002
Source: RegPrecise 3
Regulator type: RNA regulatory element
Size: 2 genes in 1 operons
Method: comparative genomics reconstruction; positions are relative to the first gene's start codon

Regulated operons:
Operon rplJ-rplL
  Element: TAAATAGATTTTATT... at -193 (score 62.4)
  rplJ (SYNPCC7002_A1027): 50S ribosomal protein L10
  rplL (SYNPCC7002_A1026): ribosomal protein L7/L12

Regulon: L10_leader regulon
Biological process: Ribosome biogenesis
Regulator family: RF00557
Regulog: L10_leader - Cyanobacteria
